Pathway figure: Neurobiological Opportunities in Diabetic Polyneuropathy
Paper: Neurobiological Opportunities in Diabetic Polyneuropathy. Trevor M. Poitras, et al. Neurotherapeutics. 2021 Oct;18(4):2303-2323. PMC8804062, F1
Automatic matches of the figure's words to Homo sapiens gene names (unchecked): CDK6, CDK4, RB1, SEMA3A, PTEN, MTOR, RHOA, BAD, BAX

Caption: Schematic summarizing RhoA, PTEN, and Rb1 signaling in the perikaryal and/or the growth cone. Within the perikarya, growth factor signaling including insulin or NGF will result in activation of PI3K and consequently, conversion of PIP2 to PIP3. This will activate PDK resulting in Akt activation and subsequent inhibition or activation of Akt targets. The overall neuronal response of Akt activation is regeneration and survival. PTEN antagonizes Akt activation by the conversion of PIP3 to PIP2 and therefore hinders Akt activation and regeneration. The pocket protein Rb1 in a hypophosphorylated state binds and sequesters the E2F family of transcription factors. However, upon hyperphosphorylation by cyclin-CDK complexes, Rb1 releases E2F where it can act in the nucleus to transduce genes. One such gene that may be upregulated by E2F is PPARϒ. Heightened PPARϒ expression or activation by agonists like thiazolidinediones (TZDs), overall result in cell cycle progression, increased glucose tolerance, axonal regeneration, and cellular growth. At the growth cone, Akt becomes activated through NGF/insulin signaling as described above. Akt will inactivate GSK3 which when active can collapse the growth cone. Akt will additionally activate mTOR resulting in growth cone formation, local protein synthesis, and generation of a pro-regenerative microenvironment. Within this pathway, Sema3a can activate neurophilin-1 receptors that enhance PTEN activity and reduce downstream Akt activity and collapse the growth cone. RhoA is a GTPase that is activated by exchanging GDP for GTP through action of a Rho guanine exchange factor (Rho-GEF). Conversely, RhoA becomes inactivated by Rho-GTPase activating proteins that cause the RhoA bound GTP to be hydrolyzed to GDP and phosphate. Activation of RhoA leads to ROCK and subsequently LIMK activation. Active LIMK phosphorylates cofilin rendering it inactive. This influences the growth cone by promoting actin remodeling and growth cone collapse. This pathway can be inhibited through H1152 or Y-27632 that inhibit RhoA and ROCK, respectively
